EC 3.1.1.79: hormone-sensitive lipase (BRENDA) (part 4 of 4)

Protein in Streptomyces coelicolor: studied in [Soror 2009]
Substrates and products in Streptomyces coelicolor: 1-naphthyl acetate + H2O -> 1-naphthol + acetate [Soror 2009]; 2-naphthyl acetate + H2O -> 2-naphthol + acetate [Soror 2009]; 4-nitrophenyl acetate + H2O -> 4-nitrophenol + acetate [Soror 2009]; 4-nitrophenyl butyrate + H2O -> 4-nitrophenol + butyrate [Soror 2009]; 4-nitrophenyl butyrate + H2O -> ? [Soror 2009]; 4-nitrophenyl caproate + H2O -> 4-nitrophenol + caproate [Soror 2009]; 4-nitrophenyl caproate + H2O -> ? [Soror 2009]; alpha-naphtyl acetate + H2O -> ? [Soror 2009]
Metals and ions in Streptomyces coelicolor: K+ (10 M, 40% stimulation) [Soror 2009]
Inhibitors (-) in Streptomyces coelicolor: 2-propanol (80-90% inhibition) [Soror 2009]; Cu2+ (10 mM, 50-60% inhibition) [Soror 2009]; ethanol (80-90% inhibition) [Soror 2009]; Hg2+ (10 mM, 50-60% inhibition) [Soror 2009]; methanol (80-90% inhibition) [Soror 2009]
KM in Streptomyces coelicolor: 0.28 mM for 4-nitrophenyl acetate (mutant V158A, Vmax: 0.008 mM/min) [Soror 2009]; 0.28 mM for p-nitrophenyl acetate (mutant V158A, Vmax: 0.008 mM/min) [Soror 2009]; 0.54 mM for 1-naphthyl acetate (Vmax: 0.019 mM/min) [Soror 2009]; 0.54 mM for Alpha-naphtyl acetate (Vmax: 0.019 mM/min) [Soror 2009]; 1.4 mM for 4-nitrophenyl acetate (double mutant V158A/W87F, Vmax: 0.032 mM/min) [Soror 2009]; 1.4 mM for p-nitrophenyl acetate (double mutant V158A/W87F, Vmax: 0.032 mM/min) [Soror 2009]; 1.71 mM for 4-nitrophenyl acetate (Vmax: 0.0094 mM/min) [Soror 2009]; 1.71 mM for p-nitrophenyl acetate (Vmax: 0.0094 mM/min) [Soror 2009]; 5.43 mM for 2-naphthyl acetate (Vmax: 0.0168 mM/min) [Soror 2009]; 7.42 mM for 4-nitrophenyl acetate (mutant W87F, Vmax: 0.0065 mM/min) [Soror 2009]; 7.42 mM for p-nitrophenyl acetate (mutant W87F, Vmax: 0.0065 mM/min) [Soror 2009]
Variants in Streptomyces coelicolor: V158A (4fold increase in activity with 4-nitrophenyl caproate, in contrast to wild-type mutant also shows activity against tributyrin. V158A mutant shows an improved thermostabilty compared with wild-type. V158A mutant shows a greater affinity to p-nitrophenyl acetate. Mutant is more sensitive to Cu2+, but less sensitive to Hg2+ compared to wild-type) [Soror 2009]; V158A/W87F (significantly increased activity with 4-nitrophenyl butyrate in the double mutant, double mutant shows similar affinity to p-nitrophenyl acetate) [Soror 2009]; W87F (mutation shows no effect on substrate specificity. Mutant is less thermostable compared to wild-type. V158A mutant shows an improved thermostabilty compared with wild-type. W87F mutant shows a lower affinity to p-nitrophenyl acetate compared to wild-type. Mutant is more sensitive to Cu2+ and Hg2+ compared to wild-type) [Soror 2009]
Molecular weight in Streptomyces coelicolor: 38500 Da (calculated from cDNA) [Soror 2009]; 38600 Da (SDS-PAGE) [Soror 2009]
pH optimum in Streptomyces coelicolor: 7 (assay at) [Soror 2009]; 7.5 (optimal activity) [Soror 2009]
pH range in Streptomyces coelicolor: 6.5-8 [Soror 2009]
Temperature optimum in Streptomyces coelicolor: 37 °C (assay at) [Soror 2009]; 55 °C (activity increases with temperature reaching a plateau at 55°C) [Soror 2009]
pH stability in Streptomyces coelicolor: 5.5-10 (stable for 24 h at 20°C) [Soror 2009]
Thermal stability in Streptomyces coelicolor: 55 °C (enzyme retains 70% of its activity after preincubation 1 h at 55°C) [Soror 2009]
Cloning in Streptomyces coelicolor: cloned and expressed as a His-tagged fusion protein in Escherichia coli [Soror 2009]
Purification in Streptomyces coelicolor: using Ni-NTA chromatography [Soror 2009]
Names used in Streptomyces coelicolor: HSL [Soror 2009]

Protein in uncultured organism: G3CRD1 (a forest soil metagenome-derived gene) [Dukunde 2017]
Substrates and products in uncultured organism: 4-nitrophenyl acetate + H2O -> 4-nitrophenol + acetate (high activity) [Dukunde 2017]; 4-nitrophenyl butyrate + H2O -> 4-nitrophenol + butyrate (high activity) [Dukunde 2017]; 4-nitrophenyl caprate + H2O -> 4-nitrophenol + caprate (low activity) [Dukunde 2017]; 4-nitrophenyl caproate + H2O -> 4-nitrophenol + caproate [Dukunde 2017]; 4-nitrophenyl caprylate + H2O -> 4-nitrophenol + caprylate (low activity) [Dukunde 2017]; 4-nitrophenyl laurate + H2O -> 4-nitrophenol + laurate (low activity) [Dukunde 2017]; 4-nitrophenyl myristate + H2O -> 4-nitrophenol + myristate (low activity) [Dukunde 2017]; 4-nitrophenyl palmitate + H2O -> 4-nitrophenol + palmitate (low activity) [Dukunde 2017]; 4-nitrophenyl valerate + H2O -> 4-nitrophenol + valerate (best substrate) [Dukunde 2017]; the purified enzyme Est06 exhibits high affinity for acyl esters with short-chain fatty acids, and shows optimum activity with p-nitrophenyl valerate [Dukunde 2017]
Metals and ions in uncultured organism: NaCl (moderate stability with NaCl up to 2.5 M with the residual activity being over 75%, 1 h, 25°C) [Dukunde 2017]
Activators (+) in uncultured organism: 2-mercaptoethanol (at 1%) [Dukunde 2017]; DMSO (increase in enzyme activity (130%) is observed at 25% v/v DMSO although at a higher concentration (50%), DMSO decreases enzyme activity to 72%) [Dukunde 2017]; DTT (at 1%) [Dukunde 2017]
Inhibitors (-) in uncultured organism: Co2+ (45% inhibition at 1 mM) [Dukunde 2017]; DMSO (increase in enzyme activity (130%) is observed at 25% v/v DMSO although at a higher concentration (50%), DMSO decreases enzyme activity to 72%) [Dukunde 2017]; Fe2+ (35% inhibition at 1 mM) [Dukunde 2017]; no inhibition by EDTA, poor effect by Triton X-100 [Dukunde 2017]; PMSF (strong inhibition) [Dukunde 2017]; SDS (complete inactivation) [Dukunde 2017]; Tween 20 [Dukunde 2017]; Tween 80 [Dukunde 2017]
Specific activity in uncultured organism: 5.76 µmol/min/mg (purified recombinant enzyme, pH 7.0, 30°C, substrate 4-nitrophenyl valerate) [Dukunde 2017]
Function in uncultured organism: evolution (the enzyme is a metagenome-derived member of the hormone-sensitive lipase family of lipolytic enzymes) [Dukunde 2017]; Est06 has a HGGG motif (residues 74 to 77) and a catalytic triad composed of Ser144, Glu238, and His268 [Dukunde 2017]
Subunits in uncultured organism: x * 31000, about, sequence calculation, x* 35000, recombinant enzyme, SDS-PAGE [Dukunde 2017]; tertiary structure prediction confirmed the presence of two alpha-helices, alpha1 and alpha2, that constitute the N-terminal cap domain followed by the alpha/beta fold of the catalytic domain. The hydrolase fold comprises eight beta-strands that form parallel structures, with Ser144 located between beta5 and alpha5, Glu238 between beta7 and alpha7 and His268 between beta8 and alpha9. Two cysteine residues, Cys46 and Cys170, which may participate in disulphide bridge formation [Dukunde 2017]
pH optimum in uncultured organism: 7 [Dukunde 2017]
pH range in uncultured organism: 5-9.5 (over 50% of maximal activity within this range) [Dukunde 2017]
Temperature optimum in uncultured organism: 50 °C [Dukunde 2017]
pI in uncultured organism: 5.99 (sequence calculation) [Dukunde 2017]
pH stability in uncultured organism: 5-9 (purified recombinant enzyme Est06 displays high stability within this range, at 25°C for 4 h) [Dukunde 2017]
Thermal stability in uncultured organism: 30 °C (purified recombinant enzyme Est06 exhibits high stability at moderate temperatures by retaining all of its catalytic activity below 30°C over 13 days) [Dukunde 2017]
Storage in uncultured organism: 10-40°C, purified recombinant enzyme Est06 retains all its activity at 10, 25 and 30°C over the entire period. After six days of incubation at 40°C, esterase activity remains above 70%, considerable loss in Est06 activity (less than 65% residual activity) is observed only after the 10th day of incubation [Dukunde 2017]
Cloning in uncultured organism: gene est06, screening of a forest soil metagenomic library, DNA and amino acid sequence determination and analysis, sequence comparisons and phylogenetic analysis, esterase (Est06) belonging to the hormone- sensitive lipase family of lipolytic enzymes is subcloned and heterologously expressed in Escherichia coli strain BL21(DE3) [Dukunde 2017]
Names used in uncultured organism: Est06 [Dukunde 2017]; family IV carboxylesterase [Dukunde 2017]

Protein in Mycobacterium tuberculosis: studied in [Deb 2006]
Natural substrates and products in Mycobacterium tuberculosis: LIPY may be responsible for the utilization of stored triglycerides during dormancy and reactivation of the pathogen Mycobacterium tuberculosis [Deb 2006]
Substrates and products in Mycobacterium tuberculosis: triolein + H2O -> dioleoylglycerol + oleate [Deb 2006]
Metals and ions in Mycobacterium tuberculosis: KCl (enhances activity) [Deb 2006]; NaCl (enhances activity) [Deb 2006]
Activators (+) in Mycobacterium tuberculosis: potassium acetate (enhances activity) [Deb 2006]; SDS (slight stimulation up to 2 mM) [Deb 2006]; Sodium acetate (enhances activity) [Deb 2006]; Triton X-100 (0.1%, stimulates) [Deb 2006]
Inhibitors (-) in Mycobacterium tuberculosis: CaCl2 (50 mM, 47% inhibition) [Deb 2006]; CoCl2 (10 mM, 34% inhibition) [Deb 2006]; MgCl2 (50 mM, 52% inhibition) [Deb 2006]; MnCl2 (50 mM, 45% inhibition) [Deb 2006]; SDS (above 2 mM. Inhibition by SDS is partially reversed by Triton X-100) [Deb 2006]; Triton X-100 (above 0.1%) [Deb 2006]; Tween 20 (inhibits from 0.1 to 2.0%) [Deb 2006]; ZnCl2 (44% inhibition at 10 mM, 99% inhibition at 50 mM) [Deb 2006]
KM in Mycobacterium tuberculosis: 7.57 mM for triolein [Deb 2006]
pH optimum in Mycobacterium tuberculosis: 8-9 [Deb 2006]
pH range in Mycobacterium tuberculosis: 7-10 (pH 7: about 60% of maximal activity, pH 10.: about 50% of maximal activity) [Deb 2006]
Temperature optimum in Mycobacterium tuberculosis: 40 °C [Deb 2006]
Temperature range in Mycobacterium tuberculosis: 25-50 °C (25°C: about 90% of maximal activity, 50°C: about 40% of maximal activity) [Deb 2006]
Stability in Mycobacterium tuberculosis: stable to 4 cycles of freezing at -20°C followed by thawing [Deb 2006]
Storage in Mycobacterium tuberculosis: 4°C, stable for 60 days [Deb 2006]
Names used in Mycobacterium tuberculosis: LipY [Deb 2006]; Rv3097c [Deb 2006]

Protein in Psychrobacter sp.: originally isolated from Antarctic sea water [Ascione 2012]; studied in [De Santi 2012]
Substrates and products in Psychrobacter sp.: 4-nitrophenyl pentanoate + H2O -> 4-nitrophenol + pentanoate [De Santi 2012]
Activators (+) in Psychrobacter sp.: betaine (it enhances the enzyme activity 2fold at 50°C and 3 M, and 1.5fold at 45°C and 1-3 M, while it reduces the enzyme activity at 35-40°C, by 20% at 40°C and 3 M, about 5% at 1 M, overview) [De Santi 2012]; proline does not activate and thermally stabilize the enzyme at 35-50°C and concentrations of 1-3 M, but inhibits the enzyme activity [De Santi 2012]; Trimethylamine N-oxide (it enhances the enzyme activity 2.5fold at 50°C and 3 M, and 5fold at 45°C and 1 M, while it reduces the enzyme activity at 35-40°C, by 60% at 40°C and 3 M, 10% at 1 M, overview) [De Santi 2012]
Inhibitors (-) in Psychrobacter sp.: betaine (it enhances the enzyme activity 2fold at 50°C and 3 M, and 1.5fold at 45°C and 1-3 M, while it reduces the enzyme activity at 35-40°C, by 20% at 40°C and 3 M,about % at 1 M, overview) [De Santi 2012]; proline (inhibits the enzyme at 35-50°C and concentrations of 1-3 M) [De Santi 2012]; Trimethylamine N-oxide (it enhances the enzyme activity 2.5fold at 50°C and 3 M, and 5fold at 45°C and 1 M, while it reduces the enzyme activity at 35-40°C, by 60% at 40°C and 3 M, 10% at 1 M, overview) [De Santi 2012]
Function in Psychrobacter sp.: the hormone-sensitive lipase catalyzes the hydrolysis of fatty acid esters at very low temperature and is extremely active [Ascione 2012]
Subunits in Psychrobacter sp.: monomer (entire enzyme recombinantly expressed as a fully soluble protein, purified from benzyl alcohol treatment, light scattering analysis, the enzyme contains 29% alpha-helix and 18% beta-sheet) [Ascione 2012]
pH optimum in Psychrobacter sp.: 8 (assay at) [De Santi 2012]
Temperature range in Psychrobacter sp.: 4-35 °C (activity range, enzyme without additives) [De Santi 2012]
Thermal stability in Psychrobacter sp.: 25-40 °C (the entire enzyme recombinantly expressed as a fully soluble protein is more stable at 40°C than its previously expressed recombinant counterpart, an insoluble form of the entire enzyme, cloned and expressed in Escherichia coli, and subsequently refolded to the active form) [Ascione 2012]; 49 °C (melting temperature of the purified recombinant fully soluble full-length enzyme, irreversible inactivation. The thermally denatured HSL at 75°C still contains a substantial amount of secondary structure) [Ascione 2012]; proline does not activate and thermally stabilize the enzyme at 35-50°C and concentrations of 1-3 M, but inhibits the enzyme activity [De Santi 2012]; 35-50 °C (purified recombinant enzyme, pH 8.0, the enzyme activity is enhanced by 1-3 M trimethylamine N-oxide and betaine up to 5fold, overview. Denaturation temperature of the enzyme is 35.5°C, in presence of 20% glycerol it increases to 43.5°C, in presence of 20% glycerol and 1 M betaine to 44.5°C, and in presence of 20% glycerol and 1 M trimethylamine N-oxide to 50.5°C) [De Santi 2012]
Stability in Psychrobacter sp.: the entire enzyme recombinantly expressed as a fully soluble protein is more stable than its previously expressed recombinant counterpart, an insoluble form of the entire enzyme, cloned and expressed in Escherichia coli, and subsequently refolded to the active form, circular dichroism [Ascione 2012]
Cloning in Psychrobacter sp.: expression of the entire enzyme, N-terminally and C-terminally His6-tagged, as a fully soluble protein in Escherichia coli in the presence of either the osmolyte trehalose, plus high salt concentration, or the membrane fluidizer benzyl alcohol. Addition of these compounds proves to be decisive in procuring a high expression level of stable, soluble, full-length recombinant protein [Ascione 2012]
Purification in Psychrobacter sp.: recombinant N- and C-terminally His6-tagged soluble full-length enzyme from Escherichia coli by nickel affinity chromatography and gel filtration [Ascione 2012]
Application in Psychrobacter sp.: synthesis (the enzyme catalyzes the hydrolysis of fatty acid esters at very low temperature and is therefore of great potential industrial and pharmaceutical interest) [Ascione 2012]
Names used in Psychrobacter sp.: 13-HSL [Ascione 2012]; HSL [Ascione 2012, De Santi 2012]; cold-active hormone-sensitive lipase [De Santi 2012]

Protein in Bjerkandera adusta: A0A1S5T4Z0 [Sanchez-Carbente 2017]
Substrates and products in Bjerkandera adusta: 2-naphthyl acetate + H2O -> 2-naphthol + acetate [Sanchez-Carbente 2017]; 4-nitrophenyl acetate + H2O -> 4-nitrophenol + acetate [Sanchez-Carbente 2017]; 4-nitrophenyl butanoate + H2O -> 4-nitrophenol + butanoate [Sanchez-Carbente 2017]; no activity with chain length exceeding C6 [Sanchez-Carbente 2017]
Inhibitors (-) in Bjerkandera adusta: NaCl (0.1 M, 90% residual activity, 1 M, 30% residual activity) [Sanchez-Carbente 2017]
KM in Bjerkandera adusta: 0.0077 mM for 2-naphthyl acetate (pH 7.0, temperature not specified in the publication) [Sanchez-Carbente 2017]
kcat in Bjerkandera adusta: 5310 s-1 for 2-naphthyl acetate (pH 7.0, temperature not specified in the publication) [Sanchez-Carbente 2017]
Specific activity in Bjerkandera adusta: 0.98 µmol/min/mg (substrate 4-nitrophenyl butanoate, pH 7.0, temperature not specified in the publication) [Sanchez-Carbente 2017]; 1.78 µmol/min/mg (substrate 4-nitrophenyl acetate, pH 7.0, temperature not specified in the publication) [Sanchez-Carbente 2017]; 31.58 µmol/min/mg (substrate 2-naphthyl acetate, pH 7.0, temperature not specified in the publication) [Sanchez-Carbente 2017]
pH optimum in Bjerkandera adusta: 7 [Sanchez-Carbente 2017]
pH range in Bjerkandera adusta: 4 (45% of maximum activity) [Sanchez-Carbente 2017]; 10 (91% of maximum activity) [Sanchez-Carbente 2017]
Temperature optimum in Bjerkandera adusta: 45 °C [Sanchez-Carbente 2017]
Temperature range in Bjerkandera adusta: 30 °C (69% of maximum activity) [Sanchez-Carbente 2017]
Thermal stability in Bjerkandera adusta: 40 °C (1 h, 80% residual activity) [Sanchez-Carbente 2017]
Crystal structure in Bjerkandera adusta: modeling of structure [Sanchez-Carbente 2017]
Names used in Bjerkandera adusta: EstB [Sanchez-Carbente 2017]

Protein in Sus scrofa: studied in [Lee 1985, Mersmann 1998]
Natural substrates and products in Sus scrofa: dioleoylglycerol + H2O -> oleoylglycerol + oleate [Lee 1985]; oleoylglycerol + H2O -> glycerol + oleate [Lee 1985]; trioleoylglycerol + H2O -> dioleoylglycerol + oleate [Lee 1985]
Substrates and products in Sus scrofa: trioleoylglycerol + H2O -> dioleoylglycerol + oleate (suspended in glycerol/phospholipid, 30-50% of a gum-based substrate suspension) [Mersmann 1998]
Inhibitors (-) in Sus scrofa: diisopropylfluorophosphate (0.0075 mM, 50% inhibition) [Lee 1985]; HgCl2 (0.01 mM, 50% inhibition) [Lee 1985]; NaF (4 mM, 50% inhibition) [Lee 1985]
Specific activity in Sus scrofa: 21 µmol/min/mg [Lee 1985]
Source tissue in Sus scrofa: adipose tissue [Lee 1985]
Post-translational modification in Sus scrofa: phosphoprotein (phosphorylation by cyclic AMP-dependent protein kinase) [Lee 1985]
Subunits in Sus scrofa: x * 84000, SDS-PAGE [Lee 1985]
Molecular weight in Sus scrofa: 84000 Da (x * 84000, SDS-PAGE) [Lee 1985]
Purification in Sus scrofa: partially purified [Mersmann 1998]
Names used in Sus scrofa: HSL [Lee 1985, Mersmann 1998]

Protein in Malassezia globosa ATCC MYA-4612 / Malassezia globosa CBS 7966: LIP1 (A8PUY1), MDL2 (A8PUY5), LIP2 (A8QCW4), LIP3 (A8QDF0) [Sommer 2016]
Substrates and products in Malassezia globosa ATCC MYA-4612 / Malassezia globosa CBS 7966: dilinolein + H2O -> monolineoylglycerol + linoleate (complete conversion) [Sommer 2016]; dilinolein + H2O -> monolineoylglycerol + linoleate (over 50% conversion) [Sommer 2016]; dipalmitin + H2O -> monopalmitoylglycerol + palmitate (complete conversion) [Sommer 2016]; dipalmitolein + H2O -> monopalmitoleoylglycerol + palmitoleate (complete conversion) [Sommer 2016]; dipalmitolein + H2O -> monopalmitoleoylglycerol + palmitoleate (over 50% conversion) [Sommer 2016]; distearin + H2O -> monostearoylglycerol + stearate (over 50% conversion) [Sommer 2016]; distearin + H2O -> monostearoylglycerol + stearate (complete conversion) [Sommer 2016]; no activity of enzyme Lip1 with tristearin, trilinolein, and tripalmitoylglycerol. Lip1 substrate specificity, overview [Sommer 2016]; no activity with dipalmitin, MDL2 substrate specificity, overview [Sommer 2016]; Lip2 substrate specificity, overview [Sommer 2016]; Lip3 substrate specificity, overview [Sommer 2016]

Protein in Ovis aries: HSL (B3EYB8), HSL (B3EYB9) [Lampidonis 2008]
Expression in Ovis aries: characterization of a 1.224 kb 5'-flanking region of ovine HSL: TATA-less promoter area, harboring several cis-regulatory elements. Strong promoter activities are unambiguously detected, using a -140/+18 nucleotide sequence [Lampidonis 2008]; up-regulated (gene expression is notably enhanced in the adipose tissue during the fasting period, when lipolysis is highly increased in ruminant species) [Lampidonis 2008]
Source tissue in Ovis aries: adipose tissue [Lampidonis 2008]; adrenal gland [Lampidonis 2008]; testis [Lampidonis 2008]
Molecular weight in Ovis aries: 76000 Da (predicted from cDNA) [Lampidonis 2008]
Cloning in Ovis aries: expressed in Escherichia coli [Lampidonis 2008]
Names used in Ovis aries: ovHSL [Lampidonis 2008]; ovHSL-A (two isolated isoforms ovHSL-A and ovHSL-B contain two highly homologous Open Reading Frame (ORF) regions of 2.089 kb and 2.086 kb, respectively, ovHSL-B misses the 688th triplet coding for glutamine) [Lampidonis 2008]; ovHSL-B (two isolated isoforms ovHSL-A and ovHSL-B contain two highly homologous Open Reading Frame (ORF) regions of 2.089 kb and 2.086 kb, respectively, ovHSL-B misses the 688th triplet coding for glutamine) [Lampidonis 2008]

Protein in Oncorhynchus mykiss: E2JFF5, E2JFF6 (E2JFF5: HSL1; isozymes HSL1; E2JFF6: HSL2; isozyme HSL2) [Kittilson 2011]
Function in Oncorhynchus mykiss: evolution (phylogentic analysis suggests that the two HSL isozymes derive from paralogous genes that may have arisen during a teleost-specific genome duplication event) [Kittilson 2011]; the organism possesses two hormone-sensitive lipase-encoding mRNAs that are differentially expressed and independently regulated by nutritional state [Kittilson 2011]
Expression in Oncorhynchus mykiss: up-regulated (short term fasting over 4 weeks increases HSL1 and HSL2 mRNA expression in the adipose tissue, but only HSL1 mRNA levels increase in the liver and the red muscle. During a prolonged fast of 6 weeks, there is continued elevation of HSL1 and HSL2 mRNA levels in the liver and muscle, HSL mRNA expression in mesenteric fat declines, coincident with depletion of mesenteric fat mass. The upregulations are reversible) [Kittilson 2011]
Cloning in Oncorhynchus mykiss: isozyme HSL1, DNA and amino acid sequence determination and analysis, sequence comparison of HSL1 and HSL2, and phylogenetic analysis, quantitative real-time PCR expression analysis [Kittilson 2011]; isozyme HSL2, DNA and amino acid sequence determination and analysis, sequence comparison of HSL1 and HSL2, and phylogenetic analysis, quantitative real-time PCR expression analysis [Kittilson 2011]
Names used in Oncorhynchus mykiss: HSL1 [Kittilson 2011]; HSL2 [Kittilson 2011]

Protein in Trematomus newnesi: studied in [Hazel 2004]
Substrates and products in Trematomus newnesi: triolein + H2O -> 1,2-dioleoylglycerol + oleate [Hazel 2004]
Activators (+) in Trematomus newnesi: trimyrestoyl glycerol (3.7fold increase of triolein hydrolysis rate) [Hazel 2004]; tripalmitoyl glycerol (2.1fold increase of triolein hydrolysis rate) [Hazel 2004]; tristearoyl glycerol (1.9fold increase of triolein hydrolysis rate) [Hazel 2004]
Inhibitors (-) in Trematomus newnesi: polyunsaturated species of triacylglycerols containing 18:2 or 20:4 double bonds depress rates of oleate release by 70-75% below control values [Hazel 2004]
Source tissue in Trematomus newnesi: adipose tissue [Hazel 2004]

Protein in Ctenopharyngodon idella: studied in [Sun 2017]
Expression in Ctenopharyngodon idella: isoforms HslB1 and HslB2 result from alternative exon usage. Both HSLb2 and HSLb1 mRNAs are expressed in a wide range of tissues. Incubation of hepatocytes with insulin in vitro reduces the mRNA levels of HslB2 rather than HslB1 [Sun 2017]
Source tissue in Ctenopharyngodon idella: abdomen (highest mRNA levels of isoforms HslB1 and HslB2 are both observed in abdominal fat) [Sun 2017]; hepatocyte (incubation of hepatocytes with insulin in vitro reduces the mRNA levels of isoform HslB2 rather than HslB1) [Sun 2017]; liver (the expression of isoform HslB2 is significantly higher than that of HslB1 in liver, red muscle, and white muscle) [Sun 2017]; muscle (the expression of isoform HslB2 is significantly higher than that of HslB1 in liver, red muscle, and white muscle) [Sun 2017]
Names used in Ctenopharyngodon idella: HslB [Sun 2017]

Protein in Halalkalibacterium halodurans DSM 18197: BH2248 (Q9KAN9) [Dua 2017]
Substrates and products in Halalkalibacterium halodurans DSM 18197: 4-nitrophenyl butanoate + H2O -> 4-nitrophenol + butanoate [Dua 2017]; 4-nitrophenyl caprylate + H2O -> 4-nitrophenol + caprylate [Dua 2017]; 4-nitrophenyl laurate + H2O -> 4-nitrophenol + laurate (best substrate) [Dua 2017]; 4-nitrophenyl myristate + H2O -> 4-nitrophenol + myristate [Dua 2017]; 4-nitrophenyl palmitate + H2O -> 4-nitrophenol + palmitate (70% of the activity with 4-nitrophenyl laurate) [Dua 2017]

Protein in Psychrobacter sp. TA144: originally isolated from Antarctic sea water [Ascione 2012]; studied in [De Santi 2012]
Substrates and products in Psychrobacter sp. TA144: 4-nitrophenyl pentanoate + H2O -> 4-nitrophenol + pentanoate [De Santi 2012]

Protein in Saccharolobus solfataricus DSM1616 / Saccharolobus solfataricus P1: A0A0E3GVY6 [Choi 2016]
Substrates and products in Saccharolobus solfataricus DSM1616 / Saccharolobus solfataricus P1: 4-nitrophenol caprylate + H2O -> 4-nitrophenol + caprylate [Choi 2016]; tributyrin + H2O -> dibutyrin + butyrate [Choi 2016]

Protein in Mus musculus C57BL/6: C57BL/6 mice [Ueno 2008]; studied in [Eichmann 2012]

Protein in Rattus norvegicus Wistar: male Wistar rats [Ogasawara 2010]
Substrates and products in Rattus norvegicus Wistar: triolein + H2O -> diolein + oleate [Ogasawara 2010]

Protein in Mus musculus C57/BL6J: studied in [Shen 2011]

Protein in Mus musculus MA-10: a Leydig tumor strain [Manna 2013]

References:
[Lee 1985] Lee, F.T.; Yeaman, S.J.; Fredrikson, G.; Stralfors, P.; Belfrage, P. Hormone-sensitive lipase from swine adipose tissue: identification and some properties (1985), Comp. Biochem. Physiol. B, 80, 609-612.
[Mersmann 1998] Mersmann, H.J. Lipoprotein and hormone-sensitive lipases in porcine adipose tissue (1998), J. Anim. Sci., 76, 1396-1404.
[Hazel 2004] Hazel, J.R.; Sidell, B.D. The substrate specificity of hormone-sensitive lipase from adipose tissue of the Antarctic fish Trematomus newnesi (2004), J. Exp. Biol., 207, 897-903.
[Deb 2006] Deb, C.; Daniel, J.; Sirakova, T.D.; Abomoelak, B.; Dubey, V.S.; Kolattukudy, P.E. A novel lipase belonging to the hormone-sensitive lipase family induced under starvation to utilize stored triacylglycerol in Mycobacterium tuberculosis (2006), J. Biol. Chem., 281, 3866-3875.
[Ueno 2008] Ueno, M.; Suzuki, J.; Zenimaru, Y.; Takahashi, S.; Koizumi, T.; Noriki, S.; Yamaguchi, O.; Otsu, K.; Shen, W.J.; Kraemer, F.B.; Miyamori, I. Cardiac overexpression of hormone-sensitive lipase inhibits myocardial steatosis and fibrosis in streptozotocin diabetic mice (2008), Am. J. Physiol. Endocrinol. Metab., 294, E1109-E1118.
[Lampidonis 2008] Lampidonis, A.D.; Argyrokastritis, A.; Stravopodis, D.J.; Voutsinas, G.E.; Ntouroupi, T.G.; Margaritis, L.H.; Bizelis, I.; Rogdakis, E. Cloning and functional characterization of the ovine Hormone Sensitive Lipase (HSL) full-length cDNAs: an integrated approach (2008), Gene, 416, 30-43.
[Soror 2009] Soror, S.H.; Rao, R.; Cullum, J. Mining the genome sequence for novel enzyme activity: characterisation of an unusual member of the hormone-sensitive lipase family of esterases from the genome of Streptomyces coelicolor A3 (2) (2009), Protein Eng. Des. Sel., 22, 333-339.
[Ogasawara 2010] Ogasawara, J.; Nomura, S.; Rahman, N.; Sakurai, T.; Kizaki, T.; Izawa, T.; Ishida, H.; Haga, S.; Ohno, H. Hormone-sensitive lipase is critical mediators of acute exercise-induced regulation of lipolysis in rat adipocytes (2010), Biochem. Biophys. Res. Commun., 400, 134-139.
[Shen 2011] Shen, W.J.; Yu, Z.; Patel, S.; Jue, D.; Liu, L.F.; Kraemer, F.B. Hormone-sensitive lipase modulates adipose metabolism through PPARgamma (2011), Biochim. Biophys. Acta, 1811, 9-16.
[Kittilson 2011] Kittilson, J.D.; Reindl, K.M.; Sheridan, M.A. Rainbow trout (Oncorhynchus mykiss) possess two hormone-sensitive lipase-encoding mRNAs that are differentially expressed and independently regulated by nutritional state (2011), Comp. Biochem. Physiol. A, 158, 52-60.
[Ascione 2012] Ascione, G.; de Pascale, D.; De Santi, C.; Pedone, C.; Dathan, N.A.; Monti, S.M. Native expression and purification of hormone-sensitive lipase from Psychrobacter sp. TA144 enhances protein stability and activity (2012), Biochem. Biophys. Res. Commun., 420, 542-546.
[De Santi 2012] De Santi, C.; Durante, L.; Vecchio, P.D.; Tutino, M.L.; Parrilli, E.; de Pascale, D. Thermal stabilization of psychrophilic enzymes: a case study of the cold-active hormone-sensitive lipase from Psychrobacter sp. TA144 (2012), Biotechnol. Prog., 28, 946-952.
[Eichmann 2012] Eichmann, T.O.; Kumari, M.; Haas, J.T.; Farese, R.V.; Zimmermann, R.; Lass, A.; Zechner, R.; J. Biol. Chem. 287, 41446-41457 (2012) Studies on the substrate and stereo/regioselectivity of adipose triglyceride lipase, hormone-sensitive lipase, and diacylglycerol-O-acyltransferases
[Manna 2013] Manna, P.R.; Cohen-Tannoudji, J.; Counis, R.; Garner, C.W.; Huhtaniemi, I.; Kraemer, F.B.; Stocco, D.M. Mechanisms of action of hormone-sensitive lipase in mouse Leydig cells: its role in the regulation of the steroidogenic acute regulatory protein (2013), J. Biol. Chem., 288, 8505-8518.
[Dukunde 2017] Dukunde, A.; Schneider, D.; Lu, M.; Brady, S.; Daniel, R. A novel, versatile family IV carboxylesterase exhibits high stability and activity in a broad pH spectrum (2017), Biotechnol. Lett., 39, 577-587 .
[Choi 2016] Choi, Y.H.; Lee, Y.N.; Park, Y.J.; Yoon, S.J.; Lee, H.B. Identification of amino acids related to catalytic function of Sulfolobus solfataricus P1 carboxylesterase by site-directed mutagenesis and molecular modeling (2016), BMB Rep., 49, 349-354 .
[Dua 2017] Dua, A.; Gupta, R. Functional characterization of hormone sensitive-like lipase from Bacillus halodurans synthesis and recovery of pNP-laurate with high yields (2017), Extremophiles, 21, 871-889 .
[Sun 2017] Sun, J.; Yang, Z.; Xiao, P.; Liu, Y.; Ji, H.; Du, Z.; Chen, L. Two isoforms of hormone-sensitive lipase b are generated by alternative exons usage and transcriptional regulation by insulin in grass carp (Ctenopharyngodon idella) (2017), Fish Physiol. Biochem., 43, 539-547 .
[Sommer 2016] Sommer, B.; Overy, D.P.; Haltli, B.; Kerr, R.G. Secreted lipases from Malassezia globosa recombinant expression and determination of their substrate specificities (2016), Microbiology, 162, 1069-1079 .
[Sanchez-Carbente 2017] Sanchez-Carbente, M.D.R.; Batista-Garcia, R.A.; Sanchez-Reyes, A.; Escudero-Garcia, A.; Morales-Herrera, C.; Cuervo-Soto, L.I.; French-Pacheco, L.; Fernandez-Silva, A.; Amero, C.; Castillo, E.; Folch-Mallol, J.L. The first description of a hormone-sensitive lipase from a basidiomycete Structural insights and biochemical characterization revealed Bjerkandera adusta BaEstB as a novel esterase (2017), MicrobiologyOpen, 6, e463 .